3-(2-ethylphenoxy)-1-(1,2,3,4-tetrahydronaphth-1-ylamino)-2-propanol oxalate
Didelphis virginiana, Comparative Toxicogenomics Database, MeSH C097869

Interactions in context:
- 3-(2-ethylphenoxy)-1-(1,2,3,4-tetrahydronaphth-1-ylamino)-2-propanol oxalate binds to and results in decreased activity of ADRB3 protein (PMID 12606629)
- 3-(2-ethylphenoxy)-1-(1,2,3,4-tetrahydronaphth-1-ylamino)-2-propanol oxalate inhibits the reaction [ICI D7114 binds to and results in increased activity of ADRB3 protein] (PMID 12606629)
